# C2c-C5a:N2a+*-*+O5a:C1a+C6a-C1a+C6a
KEGG reaction class RC03354 (atom-type changes at the reaction centre, the different atoms and the matched atoms)

Substrate-product pairs:
- Pyruvate / 2-Iminopropanoate

Reactions:
- 2-Iminopropanoate + H2O <=> Pyruvate + Ammonia (R11099)

Orthologs:
- 2-iminobutanoate/2-iminopropanoate deaminase [EC:3.5.99.10] (K09022)
